MNXR154856: B-carotene hydroxylase (zeaxanthin)

Reaction: NADH (MNXM10) + Beta-Cryptoxanthin (MNXM729608) + O2 (MNXM735438) = all-trans-zeaxanthin (MNXM1364630) + NAD(+) (MNXM8) + H2O (WATER)
Not balanced or not checked.
Compounds:
- NADH (MNXM10; chebi:57945), C21H27N7O14P2, charge -2, SMILES NC(=O)C1=CN([C@@H]2O[C@H](COP(=O)([O-])OP(=O)([O-])OC[C@H]3O[C@@H](N4C=NC5=C4N=CN=C5N)[C@H](O)[C@@H]3O)[C@@H](O)[C@H]2O)C=CC1
- Beta-Cryptoxanthin (MNXM729608; biggM:bcryptox)
- O2 (MNXM735438; chebi:15379), O2, charge 0, SMILES O=O
- all-trans-zeaxanthin (MNXM1364630; chebi:27547), C40H56O2, charge 0, SMILES CC1=C(/C=C/C(C)=C/C=C/C(C)=C/C=C/C=C(C)/C=C/C=C(C)/C=C/C2=C(C)C[C@@H](O)CC2(C)C)C(C)(C)C[C@H](O)C1
- NAD(+) (MNXM8; chebi:57540), C21H26N7O14P2, charge -1, SMILES NC(=O)C1=CC=C[N+]([C@@H]2O[C@H](COP(=O)([O-])OP(=O)([O-])OC[C@H]3O[C@@H](N4C=NC5=C4N=CN=C5N)[C@H](O)[C@@H]3O)[C@@H](O)[C@H]2O)=C1
- H2O (WATER; mnx:WATER), H2O, charge 0, SMILES [H]O[H]

The same reaction in each source database:
- BiGG BCAROHX21 (B-carotene hydroxylase (zeaxanthin)): H2O H2O + Nicotinamide adenine dinucleotide + Zeaxanthin = H+ + Nicotinamide adenine dinucleotide - reduced + O2 O2 + Beta-Cryptoxanthin
